Palmitic acid
Organism: Mus musculus

Receptors in cell-cell communication lists:
1. Slc27a5 (Long-chain fatty acid transport protein 5): listed by MEBOCOST; metabolite transporter